Ethylene biosynthesis via 2-oxoglutarate in Pseudomonas syringae pv. pisi

Class: Alkene biosynthesis

Member: 2-oxoglutarate-dependent ethylene/succinate-forming enzyme, gene efe, UniProt Q9Z3T0, EC 1.13.12.19, 1.14.20.7
  2-oxoglutarate + O2 + 2 H(+) = ethene + 3 CO2 + H2O [RHEA:31523]
  L-arginine + 2-oxoglutarate + O2 = guanidine + L-glutamate 5-semialdehyde + succinate + CO2 [RHEA:31535]
  Cofactors: Fe(2+)
  Function: Simultaneously catalyzes two reactions, namely formation of ethylene and of succinate from 2-oxoglutarate.
